3-ureidopropanoate amidohydrolase
KEGG reaction R00905

## Equation
3-Ureidopropionate + H2O <=> beta-Alanine + CO2 + Ammonia

## Compounds
  H2O (C00001, H2O)
  CO2 (C00011, CO2)
  Ammonia (C00014, NH3)
  beta-Alanine (C00099, C3H7NO2)
  3-Ureidopropionate (C02642, C4H8N2O3)

## Substrate-product pairs
  beta-Alanine / 3-Ureidopropionate (RC00096)

## Pathways
  Pyrimidine metabolism (map00240)
  beta-Alanine metabolism (map00410)
  Pantothenate and CoA biosynthesis (map00770)
  Metabolic pathways (map01100)

## Modules
  Pyrimidine degradation, uracil => beta-alanine, thymine => 3-aminoisobutanoate (M00046)

## Enzymes
  beta-ureidopropionase (EC 3.5.1.6)

## Orthologs
  beta-ureidopropionase (UPB1, pydC, K01431): human UPB1; Arabidopsis BETA-UP
  beta-ureidopropionase / N-carbamoyl-L-amino-acid hydrolase (pydC, K06016)

## Cross-references
  RHEA: 11187
